Organism: Homo sapiens
Cofactors: Magnesium, Calcium
EC: 2.7.11.18

Function:
Calcium/calmodulin-dependent enzyme implicated in smooth muscle contraction via phosphorylation of myosin light chains (MLC). Also regulates actin-myosin interaction through a non- kinase activty. Implicated in the regulation of endothelial as well as vascular permeability. In the nervous system it has been shown to control the growth initiation of astrocytic processes in culture and to participate in transmitter release at synapses formed between cultured sympathetic ganglion cells. Critical participant in signaling sequences that result in fibroblast apoptosis

Enzyme or complex: Myosin light chain kinase, smooth muscle (MYLK, UniProt Q15746)